MNXR178594: farnesyltransferase

Reaction: NADH + H(+) + presqualene diphosphate = diphosphate + squalene + NAD(+)
Mass and charge balanced.
EC numbers: 2.5.1.21 (squalene synthase)

The same reaction in each source database:
- ModelSEED rxn28880 (farnesyltransferase; Presqualene diphosphate:farnesyl-diphosphate farnesyltransferase; RXN66-281.c.araexp.NAD_NADH; SQS; farnesyl-diphosphate farnesyltransferase; farnesyl-diphosphate:farnesyl-diphosphate farnesyltransferase; presqualene synthase; presqualene-diphosphate synthase; squalene synthase; squalene synthetase): NADH + Presqualene diphosphate = NAD + PPi + Supraene
- ModelSEED rxn33654 (Presqualene diphosphate:farnesyl-diphosphate farnesyltransferase; SQS; farnesyl-diphosphate farnesyltransferase; farnesyl-diphosphate:farnesyl-diphosphate farnesyltransferase; farnesyltransferase; presqualene synthase; presqualene-diphosphate synthase; rxn1489_r; squalene synthase; squalene synthetase): NADH + Presqualene diphosphate = NAD + PPi + Supraene
- ModelSEED rxn38678 (SQS; Presqualene diphosphate:farnesyl-diphosphate farnesyltransferase; RXN66-281.e.maizeexp.NAD_NADH; farnesyl-diphosphate farnesyltransferase; farnesyl-diphosphate:farnesyl-diphosphate farnesyltransferase; farnesyltransferase; presqualene synthase; presqualene-diphosphate synthase; squalene synthase; squalene synthetase): NADH + Presqualene diphosphate = NAD + PPi + Supraene
